References for The Saponin (Saponin) Family (TC 1.D.8)
======================================================

Chen, L., J. Yang, A.K. Davey, Y.X. Chen, J.P. Wang, and X.Q. Liu. (2009). Effects of diammonium glycyrrhizinate on the pharmacokinetics of aconitine in rats and the potential mechanism. Xenobiotica 39: 955-963.
Li, G., J. Yang, X. Hua, R. Chen, and H. Zhao. (2010). [Transmembrane transport and metabolism of diammonium glycyrrhizinate across rat small intestine in Ussing Chamber]. Zhongguo Zhong Yao Za Zhi 35: 2261-2266.
Osbourn, A.E. (1996). Preformed antimicrobial compounds and plant defense against fungal attack. Plant Cell 8: 1821-1831.
Selyutina, O.Y., E.A. Shelepova, E.D. Paramonova, L.A. Kichigina, S.S. Khalikov, and N.E. Polyakov. (2020). Glycyrrhizin-induced changes in phospholipid dynamics studied by H NMR and MD simulation. Arch Biochem Biophys 686: 108368.